CBLB502
organism not stated, Comparative Toxicogenomics Database, MeSH C528306

CBLB502 binds to protein:
- TLR5 (PMID 24602561)
